adgrv1 (ZFIN:ZDB-GENE-040624-6)
GO-CAM causal activity model. Organism: Danio rerio.

Annotated activities:
- adgrv1 acts causally upstream of or within eye photoreceptor cell development [PMID 20440071]